MNXR201633: reaction in the MetaNetX namespace

Reaction: a 2'-deoxyguanosine in DNA + NAD(+) = an N(2)-(ADP-L-ribosyl)-2'-deoxyguanosine in DNA + nicotinamide
Not balanced or not checked.
Compounds:
- a 2'-deoxyguanosine in DNA (MNXM1090305; rheaG:11367)
- NAD(+) (MNXM8; chebi:57540), C21H26N7O14P2, charge -1, SMILES NC(=O)C1=CC=C[N+]([C@@H]2O[C@H](COP(=O)([O-])OP(=O)([O-])OC[C@H]3O[C@@H](N4C=NC5=C4N=CN=C5N)[C@H](O)[C@@H]3O)[C@@H](O)[C@H]2O)=C1
- an N(2)-(ADP-L-ribosyl)-2'-deoxyguanosine in DNA (MNXM1563371; rheaG:18062)
- nicotinamide (MNXM216; chebi:17154), C6H6N2O, charge 0, SMILES NC(=O)C1=CC=CN=C1

The same reaction in each source database:
- Rhea 71807: a 2'-deoxyguanosine in DNA + NAD(+) = an N(2)-(ADP-L-ribosyl)-2'-deoxyguanosine in DNA + nicotinamide + H(+)
